A drug group

[Class]
  Neuropsychiatric agent
  DG01478  Dopamine antagonist
  DG01474  Dopamine D2-receptor antagonist
  DG03200  Antipsychotic agent
  DG01905  Phenothiazine antipsychotics

The drug group described above: Triflupromazine
KEGG drug group DG00871

[Members]
  D00390  Triflupromazine (USP/INN)
  D00800  Triflupromazine hydrochloride (JAN/USP)

[Comment]
  ATC code: N05AA05
